Model of crosstalk between triple negative breast cancer (TNBC) and lymphatic endothelial cells (LECs)
Simultaneous blockade of IL-6 and CCL5 signaling for synergistic inhibition of triple-negative breast cancer growth and metastasis. Kideok Jin, et al. Breast Cancer Res. 2018;20:54. PMC6000947, F5

Model of crosstalk between triple negative breast cancer (TNBC) and lymphatic endothelial cells (LECs). In TNBC, secreted IL-6 from TNBC cells binds to IL-6 receptor in LECs, which enhances CCL5 secretion by activating the STAT3 signaling pathway in LECs. The interaction of CCL5 and CCR5 consequently promotes TNBC tumor growth and metastasis. Therefore, maraviroc and tocilizumab are potential therapeutic drugs to inhibit TNBC tumor growth and metastasis

Possible Mus musculus genes, matched automatically to the figure's text: Ccr5, Ccl5, lec
